An enzyme

Reaction
N-terminal L-asparaginyl-[protein] + H2O = N-terminal L-aspartyl-[protein] + NH3

Reactions in KEGG
L-Asparaginyl-protein + H2O <=> L-Aspartyl-protein + Ammonia (R11559)

Substrates
N-terminal L-asparaginyl-[protein]; H2O

Products
N-terminal L-aspartyl-[protein]; NH3

Name of this enzyme: protein N-terminal asparagine amidohydrolase
EC 3.5.1.121
Class: Hydrolases > Acting on carbon-nitrogen bonds, other than peptide bonds > In linear amides
Systematic name: protein N-terminal asparagine amidohydrolase
Also called: NTAN1 (gene name)

Comment
This enzyme participates in the eukaryotic ubiquitin-dependent Arg/N-end rule pathway of protein degradation, promoting the turnover of intracellular proteins that initiate with Met-Asn. Following the acetylation and removal of the initiator methionine, the exposed N-terminal asparagine is deaminated, resulting in its conversion to L-aspartate. The latter serves as a substrate for EC 2.3.2.8, arginyltransferase, making the protein susceptible to arginylation, polyubiquitination and degradation as specified by the N-end rule.

Orthologs
protein N-terminal asparagine amidohydrolase (NTAN1, K14662): human NTAN1; Arabidopsis AT2G44420

History
EC 3.5.1.121 created 2016

References
Stewart AE et al. Protein NH2-terminal asparagine deamidase. Isolation and characterization of a new enzyme. J Biol Chem 269:23509-17 (1994) PMID:8089117
Grigoryev S et al. A mouse amidase specific for N-terminal asparagine. The gene, the enzyme, and their function in the N-end rule pathway. J Biol Chem 271:28521-32 (1996) PMID:8910481
Cantor JR et al. Expression and biochemical characterization of the human enzyme N-terminal asparagine amidohydrolase. Biochemistry 50:3025-33 (2011) PMID:21375249
